# CHD8
Organism: Homo sapiens
Identifier: Q9HCK8
Protein name: ATP-dependent chromatin remodeler CHD8

Regulation collected from pathway and interaction resources:
- Signalling regulators without a cited paper, each acts on CHD8: ATM [SPIKE]
- Binding partners, no direction known: ASH2L [HINT, Lit-BM-17, SPIKE; PMID 20085832, 24705355]; CHD7 [HINT, Lit-BM-17; PMID 20453063, 24705355]; CREB1 [SPIKE; PMID 20936779]; CTCF [Lit-BM-17, SPIKE; PMID 16949368, 17145710]; RBBP5 [HINT, Lit-BM-17, SPIKE; PMID 20085832, 24705355]; TOP3B [BioGRID, HPRD; PMID 11549288]; WDR5 [HINT, IntAct, Lit-BM-17, SPIKE; PMID 15960975, 18378692, 20085832, 24705355]

Intercellular roles and location: intracellular
NetPath pathways: Thymic stromal lymphopoietin (TSLP)